# (-)-Menthone
KEGG compound C00843
Also called: l-Menthone; p-Menthan-3-one

[Properties]
  Formula: C10H18O
  Exact mass: 154.1358
  Mol weight: 154.25

[Reactions]
  (-)-Menthol + NADP+ <=> (-)-Menthone + NADPH + H+ (R02177, EC 1.1.1.207)
  (+)-Neomenthol + NADP+ <=> (-)-Menthone + NADPH + H+ (R02548, EC 1.1.1.208)
  Pulegone + NADPH + H+ <=> (-)-Menthone + NADP+ (R06419, EC 1.3.1.81)
  (-)-Menthone + NADPH + H+ + Oxygen <=> (4R,7S)-7-Isopropyl-4-methyloxepan-2-one + NADP+ + H2O (R08925, EC 1.14.13.105)

[Pathways]
  Monoterpenoid biosynthesis (map00902)
  Biosynthesis of secondary metabolites (map01110)

[Classification]
  Lipids > PR  Prenol lipids > PR01 Isoprenoids > PR0102 C10 isoprenoids (monoterpenes) > PR010209 Menthane monoterpenoids
  Phytochemical compounds > Terpenoids > Monoterpenoids (C10) > Cyclic monoterpenes

[Cross-references]
  CAS: 14073-97-3
  PubChem: 4100
  ChEBI: 15410
  LIPIDMAPS: LMPR0102090004
  KNApSAcK: C00000811
  J-GLOBAL: J9.142A
